FBXW7
Type: protein
Organism: Homo sapiens
Identifier: Q969H0
Protein name: F-box/WD repeat-containing protein 7

Targets:
- FBXW7 up-regulates the activity of Cullin 1-RBX1-Skp1 (complex) by binding. PMID 17298674, PMID 22388891
- FBXW7 down-regulates CCDC6 by binding. PMID 23108047
- FBXW7 destabilizes CCNE1 by binding. PMID 17298674
- FBXW7 destabilizes CCNE2 by binding. PMID 17298674
- FBXW7 destabilizes JUN by binding. PMID 14739463
- FBXW7 destabilizes NFKB2 by binding. PMID 22388891
- FBXW7 destabilizes PSEN1 by binding. PMID 12354302
- FBXW7 is a component of SCF-FBW7 (complex). PMID 15340381
- FBXW7 destabilizes DAB2IP by ubiquitination. PMID 27858941
- FBXW7 destabilizes EGLN2 by ubiquitination. PMID 28036276
- FBXW7 destabilizes GATA2 by ubiquitination at Thr176. PMID 25670854
- FBXW7 destabilizes GATA3 by ubiquitination. PMID 24820417
- FBXW7 destabilizes MED13 by ubiquitination; acting in SCF-FBW7; target in CKM complex. PMID 23322298
- FBXW7 destabilizes MED13L by ubiquitination; acting in SCF-FBW7. PMID 23322298
- FBXW7 destabilizes MYC by ubiquitination; target modified by phosphorylation:Ser62. PMID 15103331
- FBXW7 down-regulates the quantity of MYC by ubiquitination; acting in SCF-FBW7. PMID 20852628
- FBXW7 destabilizes NOTCH (protein family) by ubiquitination. PMID 15546612
- FBXW7 destabilizes NOTCH1 by ubiquitination. PMID 15546612
- FBXW7 down-regulates NOTCH4 by ubiquitination. PMID 11585921
- FBXW7 destabilizes PPARGC1A by ubiquitination. PMID 26971449
- FBXW7 destabilizes ZNF322 by ubiquitination; target modified by phosphorylation:Ser391;Ser396. PMID 28581525